References for The Omega3 Fatty Acid Desaturase 3/Putative Transporter (FAD3) Family (TC 9.A.76)
============================================================

Pugh, E.L. and M. Kates. (1979). Membrane-bound phospholipid desaturases. Lipids 14: 159-165.
Soltani Gishini, M.F., A. Zebarjadi, M. Abdoli-Nasab, M. Jalali Javaran, D. Kahrizi, and D. Hildebrand. (2019). Endoplasmic reticulum retention signaling and transmembrane channel proteins predicted for oilseed ω3 fatty acid desaturase 3 (FAD3) genes. Funct Integr Genomics. [Epub: Ahead of Print]